Neuroprotective mechanism of action of xyloketal B in ischemic condition
Marine Compound Xyloketal B as a Potential Drug Development Target for Neuroprotection. Haifan Gong, et al. Mar Drugs. 2018 Dec;16(12):516. PMC6316771, F1

Schematic diagram of the neuroprotective mechanism of action of xyloketal B in ischemic condition. Previous studies have suggested that xyloketal B may prevent ischemic neuronal death via (1) decreasing ROS and RNS levels through regulation of enzymes including iNOS, MnSOD, NADPH oxidase; (2) controlling Bcl-2/Bax ratio and preventing subsequent mitochondrial damage and apoptosis; (3) increasing the expression of the stress protein HO-1 through Nrf2/ARE pathway, and thus producing cytoprotective compounds; (4) reducing excessive calcium influx; and (5) inhibiting expression of pro-inflammatory cytokines by decreasing TLR4 and NF-κB expression in residential microglial cells. In the figure, the red plus sign (+) indicates stimulation while the blue subtraction sign (−) indicates inhibition. Dashed lines are used to represent nuclear translocation. Abbreviations: ARE: antioxidant response element; HO-1: heme oxygenase-1; Hsp70: heat shock protein 70; iNOS: inducible NO synthase; MnSOD: manganese superoxide dismutase; MMP: mitochondrial membrane potential; TLR4: toll-like receptor 4; NF-κB: nuclear factor-κB; ROS: reactive oxygen species; RNS: reactive nitrogen species.
